Candidate Mus musculus genes, from OCR of the figure and alias matching: fa, oh, Lox

Caption: A novel enzyme-catalyzed pathway for oxidized phospholipid synthesis. The canonical pathway (top) of oxidized phospholipid synthesis is a four-step process composed of the sn-2 hydrolysis of phospholipid by a PLA2, the oxidization of the released nonesterified arachidonic acid by LOX or COX, activation of the oxidized arachidonic acid (oxAA) by acyl-CoA synthetase (ACS), and finally acylation of eicosanoid-CoA to the sn-2 position of 1-palmitoyl (or 1-stearoyl)-LPC. In this study, we have described a novel pathway (bottom) initiated by an sn-1 phospholipase activity that generates 2-AA-LPC, which can be directly oxidized to 2–15-HETE-LPC followed by the acylation of 2–15-HETE-LPC by palmitoyl-CoA or stearoyl-CoA catalyzed by sn-1 LPC acyltransferase activity. FA, fatty acid.
Paper: Synthesis of oxidized phospholipids by sn-1 acyltransferase using 2–15-HETE lysophospholipids. Gao-Yuan Liu, et al. J Biol Chem. 2019 Jun 28;294(26):10146-10159. PMC6664186, F1
Pathway figure: Novel enzyme-catalyzed pathway for oxidized phospholipid synthesis
